AKT1
Type: protein
Organism: Homo sapiens
Identifier: P31749
Protein name: RAC-alpha serine/threonine-protein kinase

Targets:
- AKT1 up-regulates Fibrosis (phenotype) (indirect). PMID 18483217
- AKT1 up-regulates the activity of MEF2C (indirect). PMID 10896679
- AKT1 up-regulates MEF2D (indirect). PMID 10896679
- AKT1 up-regulates PRKACA (indirect). PMID 16537363
- AKT1 up-regulates Proliferation (phenotype) (indirect). PMID 24743741
- AKT1 up-regulates SLC2A4 (indirect). PMID 9415393
- AKT1 down-regulates FAS (indirect). PMID 15004527
- AKT1 down-regulates the activity of GSK3B. PMID 15829723
- AKT1 up-regulates HK1 by binding. PMID 16892082
- AKT1 down-regulates CDKN1B by binding. PMID 23400686
- AKT1 down-regulates PHB2 by binding. PMID 15173318
- AKT1 down-regulates SMAD3 by binding. PMID 15048128
- AKT1 stabilizes ACOT4 by phosphorylation at Ser392. PMID 33148467
- AKT1 up-regulates AGAP2 by phosphorylation at Ser985. PMID 19176382
- AKT1 up-regulates the activity of AKT1 by phosphorylation at Ser246, Thr72. PMID 16549426
- AKT1 up-regulates ALYREF by phosphorylation at Thr219. PMID 18562279
- AKT1 up-regulates the activity of ATG4B by phosphorylation at Ser34. PMID 29165041
- AKT1 stabilizes ATXN1 by phosphorylation at Ser775. PMID 12757707
- AKT1 stabilizes BCL3 by phosphorylation at Ser41. PMID 28689659
- AKT1 up-regulates the activity of BLVRA by phosphorylation at Ser230. PMID 15870194
- AKT1 up-regulates the activity of BMI1 by phosphorylation at Ser316. PMID 22505453
- AKT1 up-regulates BRCA1 by phosphorylation at Thr509, Ser694. PMID 17428466, PMID 20085797
- AKT1 up-regulates the activity of CARD11 by phosphorylation at Ser652, Ser558, Ser644. PMID 24548923
- AKT1 up-regulates the activity of CBY1 by phosphorylation at Ser20. PMID 18573912
- AKT1 up-regulates CDK2 by phosphorylation at Thr39. PMID 18354084
- AKT1 stabilizes CDKN1A by phosphorylation at Thr145, Ser146. PMID 16982699, PMID 31575057
- AKT1 up-regulates the activity of CELF1 by phosphorylation at Ser28. PMID 18570922
- AKT1 up-regulates CHUK by phosphorylation at Thr23; target in IKK-complex. PMID 19609947
- AKT1 up-regulates CLK2 by phosphorylation at Thr127, Ser34. PMID 20682768
- AKT1 up-regulates COPS6 by phosphorylation at Ser60. PMID 23095642
- AKT1 up-regulates the activity of CREB1 by phosphorylation at Ser119. PMID 9829964
- AKT1 up-regulates CTNNB1 by phosphorylation at Ser552. PMID 17287208
- AKT1 up-regulates DLX5 by phosphorylation. PMID 22298955, PMID 21619873
- AKT1 up-regulates DNMT1 by phosphorylation at Ser143. PMID 21151116
- AKT1 up-regulates the activity of DOCK6 by phosphorylation at Ser1194. PMID 23462102
- AKT1 up-regulates EIF4B by phosphorylation at Ser422. PMID 18836482
- AKT1 up-regulates EP300 by phosphorylation at Ser1834; target in P300/PCAF. PMID 17964260, PMID 16926151
- AKT1 up-regulates the activity of EPHA2 by phosphorylation at Ser897. PMID 35869144
- AKT1 up-regulates ESR1 by phosphorylation at Ser104, Ser106, Ser118, Ser167. PMID 11108261
- AKT1 up-regulates the activity of FBXW7 by phosphorylation at Ser227. PMID 21620836
- AKT1 up-regulates GATA1 by phosphorylation at Ser310. PMID 16107690
- AKT1 up-regulates the activity of HIRA by phosphorylation. PMID 27515126
- AKT1 up-regulates the activity of HK2 by phosphorylation at Thr473. PMID 31435020
- AKT1 up-regulates the activity of HSF1 by phosphorylation at Ser230, Thr527, Ser326, Thr142. PMID 35080342
- AKT1 up-regulates the activity of Hexokinase (protein family) by phosphorylation. PMID 31435020
- AKT1 up-regulates IKK-complex (complex) by phosphorylation. PMID 19609947
- AKT1 up-regulates the activity of ILF3 by phosphorylation at Ser647. PMID 20870937
- AKT1 up-regulates the activity of IMPDH2 by phosphorylation. PMID 10930578
- AKT1 up-regulates the quantity of ITCH by phosphorylation at Ser257. PMID 30517763
- AKT1 up-regulates the activity of KDM5A by phosphorylation at Ser287, Thr1225, Ser1255, Thr285, Ser225. PMID 27292631
- AKT1 up-regulates the activity of LARP6 by phosphorylation at Ser451. PMID 26932461
- AKT1 up-regulates the activity of LONP1 by phosphorylation at Ser181, Ser173. PMID 31406245
- AKT1 up-regulates the activity of MAP3K8 by phosphorylation at Ser413, Ser400. PMID 12138205
- AKT1 up-regulates the activity of MAPK1 by phosphorylation. PMID 20693286
- AKT1 up-regulates the activity of MAPKAP1 by phosphorylation at Thr86. PMID 26235620
- AKT1 up-regulates the activity of MASTL by phosphorylation at Thr299. PMID 32123010
- AKT1 stabilizes MDM2 by phosphorylation at Ser166. PMID 15169778, PMID 11504915
- AKT1 up-regulates the activity of MDM2 by phosphorylation at Ser186. PMID 11504915
- AKT1 up-regulates MDM2 by phosphorylation at Ser188. PMID 15169778
- AKT1 stabilizes MDM4 by phosphorylation at Ser367. PMID 18356162
- AKT1 up-regulates MST1R by phosphorylation at Ser1394. PMID 14505491
- AKT1 up-regulates MTOR by phosphorylation. PMID 15829723
- AKT1 up-regulates the activity of MVD by phosphorylation at Ser96. PMID 25378391
- AKT1 up-regulates NCF1 by phosphorylation at Ser328, Ser304. PMID 10559253
- AKT1 up-regulates NOS3 by phosphorylation at Ser1177. PMID 11729179
- AKT1 up-regulates the activity of NOS3 by phosphorylation at Ser615. PMID 24379783
- AKT1 up-regulates NUAK1 by phosphorylation at Ser600. PMID 12409306
- AKT1 up-regulates P300/PCAF (complex) by phosphorylation. PMID 17964260
- AKT1 up-regulates the activity of PARK7 by phosphorylation at Thr125. PMID 32858971
- AKT1 up-regulates the activity of PDE3B by phosphorylation at Ser295, Ser318. PMID 10454575
- AKT1 up-regulates PDE3B by phosphorylation at Ser295. PMID 10454575
- AKT1 up-regulates the activity of PDK1 by phosphorylation at Thr346. PMID 27505672
- AKT1 up-regulates the activity of PEA15 by phosphorylation at Ser116. PMID 12808093
- AKT1 up-regulates the activity of PFKFB2 by phosphorylation at Ser483, Ser466. PMID 23457334, PMID 12853467, PMID 10521487
- AKT1 up-regulates PFKFB3 by phosphorylation at Ser461. PMID 15896703
- AKT1 up-regulates the quantity of PFKP by phosphorylation. PMID 29038421
- AKT1 up-regulates the activity of PIK3R6 by phosphorylation at Thr607. PMID 25753393
- AKT1 up-regulates PIKFYVE by phosphorylation at Ser307. PMID 15546921
- AKT1 stabilizes POU5F1 by phosphorylation at Thr235. PMID 23041284
- AKT1 up-regulates the activity of PRKCD by phosphorylation. PMID 25247763
- AKT1 up-regulates the activity of PTK2 by phosphorylation at Thr700, Ser695, Ser601, Ser517. PMID 23264741, PMID 31138602
- AKT1 up-regulates the activity of RAB3IP by phosphorylation at Ser165. PMID 36797475
- AKT1 up-regulates the activity of RARG by phosphorylation at Ser371. PMID 31740618
- AKT1 up-regulates the activity of RPS3 by phosphorylation at Thr70. PMID 20605787
- AKT1 up-regulates the activity of S1PR1 by phosphorylation at Thr236. PMID 11583630
- AKT1 up-regulates the activity of SCYL1 by phosphorylation at Thr469. PMID 24769208
- AKT1 up-regulates the activity of SH2B2 by phosphorylation at Ser598. PMID 16141217
- AKT1 up-regulates the activity of SMURF1 by phosphorylation at Thr145. PMID 27036023
- AKT1 stabilizes SOX2 by phosphorylation at Thr118, Thr116. PMID 25042802, PMID 30894683
- AKT1 up-regulates SP7 by phosphorylation. PMID 21777568, PMID 21619873
- AKT1 up-regulates SRPK2 by phosphorylation at Thr492. PMID 19592491
- AKT1 up-regulates the activity of TARBP2 by phosphorylation at Ser283, Ser286. PMID 27407113
- AKT1 up-regulates TERT by phosphorylation at Ser227, Ser824. PMID 10224060
- AKT1 up-regulates the activity of TIFA by phosphorylation at Thr9. PMID 27965388
- AKT1 up-regulates the activity of TKT by phosphorylation at Thr382. PMID 24981175
- AKT1 up-regulates the activity of TMIGD2 by phosphorylation at Ser220. PMID 31341021
- AKT1 up-regulates TP53RK by phosphorylation at Ser250. PMID 17712528
- AKT1 up-regulates TTC3 by phosphorylation at Ser378. PMID 20059950
- AKT1 up-regulates TWIST1 by phosphorylation at Ser42. PMID 20400976
- AKT1 stabilizes UBE2S by phosphorylation at Thr152. PMID 27593939
- AKT1 up-regulates the activity of UPF1 by phosphorylation at Thr151. PMID 35675814
- AKT1 up-regulates the activity of USP14 by phosphorylation at Ser432. PMID 26523394
- AKT1 stabilizes USP4 by phosphorylation at Ser445. PMID 22706160
- AKT1 up-regulates VCP by phosphorylation at Ser748, Ser352, Ser746. PMID 16551632
- AKT1 stabilizes VIM by phosphorylation at Ser39. PMID 20856200
- AKT1 up-regulates WNK1 by phosphorylation at Thr60. PMID 16081417
- AKT1 stabilizes XIAP by phosphorylation at Ser87. PMID 14645242
- AKT1 up-regulates YBX1 by phosphorylation at Ser102. PMID 15806160, PMID 19036157
- AKT1 up-regulates the activity of ZRANB1 by phosphorylation at Ser78, Thr117. PMID 29748601
- AKT1 up-regulates the activity of mTORC1 (complex) by phosphorylation. PMID 20138985, PMID 17130464
- AKT1 up-regulates mTORC1 (complex) by phosphorylation. PMID 15829723
- AKT1 down-regulates the activity of ADAR by phosphorylation at Thr1033. PMID 31095429
- AKT1 down-regulates the activity of ADARB1 by phosphorylation at Thr553. PMID 31095429
- AKT1 down-regulates ADRB2 by phosphorylation at Ser345, Ser346. PMID 11809767
- AKT1 down-regulates the activity of AKT1S1 by phosphorylation at Thr246. PMID 12524439
- AKT1 down-regulates the activity of AR by phosphorylation at Ser215, Ser792. PMID 11404460
- AKT1 down-regulates AR by phosphorylation at Ser215. PMID 17470458
- AKT1 down-regulates the activity of BAD by phosphorylation at Ser118, Ser75, Ser99. PMID 9346240, PMID 9381178
- AKT1 down-regulates the activity of BAX by phosphorylation at Ser184. PMID 14766748
- AKT1 down-regulates the activity of BCL2L11 by phosphorylation at Ser87. PMID 16282323
- AKT1 down-regulates the activity of BECN1 by phosphorylation at Ser295, Ser234. PMID 31852899
- AKT1 down-regulates the activity of BRAF by phosphorylation at Ser365, Ser429. PMID 10869359
- AKT1 destabilizes BTK by phosphorylation at Ser51, Thr495. PMID 23754751
- AKT1 down-regulates the activity of CABLES1 by phosphorylation at Thr415, Thr309. PMID 25361894
- AKT1 down-regulates CASP9 by phosphorylation at Ser196. PMID 15004527
- AKT1 down-regulates the activity of CASP9 by phosphorylation at Ser196. PMID 10529400, PMID 9812896
- AKT1 down-regulates CDCA7 by phosphorylation at Thr163. PMID 23166294
- AKT1 down-regulates CDKN1B by phosphorylation at Thr157, Thr198. PMID 18570873, PMID 14967450, PMID 12042314
- AKT1 down-regulates CDKN1C by phosphorylation at Thr310, Ser282. PMID 23421998
- AKT1 down-regulates the quantity of CFLAR by phosphorylation at Ser273. PMID 19339247
- AKT1 down-regulates CHEK1 by phosphorylation at Ser280. PMID 15107605
- AKT1 down-regulates the quantity of CTBP1 by phosphorylation. PMID 20361981
- AKT1 down-regulates the activity of CYCS by phosphorylation at Tyr47. PMID 32781572
- AKT1 down-regulates the activity of DAB2IP by phosphorylation at Ser971. PMID 27858941
- AKT1 down-regulates the activity of EZH2 by phosphorylation at Ser21. PMID 16224021
- AKT1 destabilizes FBXO31 by phosphorylation at Ser33. PMID 29343641
- AKT1 down-regulates the activity of FOXO (protein family) by phosphorylation at Ser197, Ser253, Thr32, Ser262, Ser315. PMID 18423396, PMID 10217147, PMID 19188143, PMID 21798082
- AKT1 destabilizes FOXO (protein family) by phosphorylation at Thr32, Ser315, Ser253. PMID 19951971, PMID 21440011
- AKT1 down-regulates FOXO (protein family) by phosphorylation at Ser319, Ser197, Ser256, Thr32, Ser262, Thr24. PMID 11237865, PMID 18394876, PMID 16272144, PMID 21798082, PMID 10377430, PMID 21620960
- AKT1 down-regulates the activity of FOXO1 by phosphorylation at Ser256, Thr24. PMID 18423396, PMID 10377430
- AKT1 destabilizes FOXO1 by phosphorylation. PMID 21440011
- AKT1 down-regulates FOXO1 by phosphorylation at Ser319. PMID 11237865, PMID 21798082
- AKT1 destabilizes FOXO3 by phosphorylation at Ser253, Ser315, Thr32. PMID 19951971
- AKT1 down-regulates the activity of FOXO3 by phosphorylation at Ser253, Ser315, Thr32. PMID 19188143, PMID 21798082
- AKT1 down-regulates FOXO4 by phosphorylation at Ser262, Thr32, Ser197. PMID 16272144, PMID 21620960, PMID 21798082
- AKT1 down-regulates the activity of FOXO4 by phosphorylation at Ser197, Ser262. PMID 10217147
- AKT1 down-regulates FOXO6 by phosphorylation. PMID 18394876, PMID 21798082
- AKT1 down-regulates GAB2 by phosphorylation at Ser159. PMID 11782427
- AKT1 down-regulates the activity of GAPDH by phosphorylation at Thr237. PMID 23332158
- AKT1 down-regulates GATA2 by phosphorylation at Ser401. PMID 15837948
- AKT1 down-regulates GSK3A by phosphorylation at Ser21. PMID 11035810
- AKT1 down-regulates the activity of GSK3B by phosphorylation at Ser9. PMID 23552696, PMID 9373175
- AKT1 down-regulates the activity of H3-3A by phosphorylation at Ser11. PMID 12588998
- AKT1 down-regulates HNRNPA1 by phosphorylation at Ser199. PMID 18562319
- AKT1 down-regulates HSPB1 by phosphorylation at Ser82. PMID 19593530
- AKT1 down-regulates HTRA2 by phosphorylation at Ser212. PMID 17311912
- AKT1 down-regulates the activity of IRAK1 by phosphorylation at Thr100. PMID 11976320
- AKT1 down-regulates the activity of ITGB3 by phosphorylation at Thr779. PMID 10896934
- AKT1 down-regulates the activity of KHSRP by phosphorylation at Ser193. PMID 17177604
- AKT1 down-regulates the activity of LARP1 by phosphorylation at Ser1056, Ser847. PMID 28650797
- AKT1 down-regulates MAP2K4 by phosphorylation at Ser80. PMID 11707464
- AKT1 down-regulates MAP3K11 by phosphorylation at Ser674. PMID 12458207
- AKT1 down-regulates the activity of MAP3K5 by phosphorylation at Ser83. PMID 11154276
- AKT1 down-regulates METTL1 by phosphorylation at Ser27. PMID 3627513
- AKT1 destabilizes MITF by phosphorylation at Ser516. PMID 27702651
- AKT1 down-regulates MXD1 by phosphorylation at Ser145. PMID 19526459
- AKT1 down-regulates NCOR1 by phosphorylation at Ser1450. PMID 23940660
- AKT1 destabilizes NHEJ1 by phosphorylation at Thr181. PMID 25661488
- AKT1 down-regulates the activity of NPM1 by phosphorylation at Ser48. PMID 25071014
- AKT1 destabilizes NQO1 by phosphorylation at Ser40, Thr128. PMID 31358653
- AKT1 down-regulates NR3C1 by phosphorylation at Ser134. PMID 24291004
- AKT1 down-regulates the activity of NR4A1 by phosphorylation at Ser351. PMID 11274386
- AKT1 down-regulates the activity of PAWR by phosphorylation. PMID 21555373
- AKT1 down-regulates PDCD4 by phosphorylation at Ser67, Ser457. PMID 17053147, PMID 16357133, PMID 18296647
- AKT1 down-regulates PHF20 by phosphorylation at Ser291. PMID 22334668
- AKT1 down-regulates the activity of PLN by phosphorylation at Thr17. PMID 19696029
- AKT1 down-regulates the activity of PPARGC1A by phosphorylation at Ser571. PMID 17554339
- AKT1 down-regulates the activity of PRKAA1 by phosphorylation at Ser496. PMID 16340011, PMID 27784766
- AKT1 down-regulates the activity of PTPN1 by phosphorylation at Ser50. PMID 11579209
- AKT1 down-regulates the activity of RAC1 by phosphorylation at Ser71. PMID 10617634
- AKT1 down-regulates RAF1 by phosphorylation at Ser259. PMID 22798428, PMID 16854453, PMID 10576741
- AKT1 down-regulates RARA by phosphorylation at Ser96. PMID 16417524
- AKT1 down-regulates the quantity of RNF11 by phosphorylation at Thr135. PMID 16123141
- AKT1 down-regulates the activity of RPS6KA3 by phosphorylation at Ser19. PMID 33574926
- AKT1 down-regulates the activity of RUNX2 by phosphorylation. PMID 23389849
- AKT1 down-regulates SH3RF1 by phosphorylation at Ser304. PMID 17535800
- AKT1 down-regulates the activity of SIRT6 by phosphorylation at Ser338. PMID 25074979
- AKT1 down-regulates SKI by phosphorylation at Thr458. PMID 19875456
- AKT1 down-regulates the activity of SKP2 by phosphorylation at Ser72. PMID 19270695
- AKT1 down-regulates STK3 by phosphorylation at Thr117, Thr384. PMID 20231902, PMID 20086174
- AKT1 down-regulates STK3/4 (protein family) by phosphorylation. PMID 20086174
- AKT1 down-regulates STK4 by phosphorylation at Thr120, Thr387. PMID 19940129, PMID 23431053
- AKT1 down-regulates the quantity of SYTL1 by phosphorylation at Ser241. PMID 15998322
- AKT1 down-regulates TAL1 by phosphorylation at Thr90. PMID 15930267
- AKT1 down-regulates TBC1D4 by phosphorylation. PMID 12637568
- AKT1 down-regulates the activity of TENT2 by phosphorylation at Ser116. PMID 31057087
- AKT1 down-regulates the activity of TSC (complex) by phosphorylation. PMID 19593385, PMID 12150915
- AKT1 down-regulates the activity of TSC2 by phosphorylation at Ser939, Thr1462. PMID 12150915
- AKT1 down-regulates YAP1 by phosphorylation at Ser127. PMID 12535517
- AKT1 down-regulates ZFP36L1 by phosphorylation at Ser92. PMID 15538381
- AKT1 down-regulates ZYX by phosphorylation at Ser142. PMID 17572661
- AKT1 acts, with unknown effect, on ACAP1 by phosphorylation at Ser554. PMID 16256741
- AKT1 acts, with unknown effect, on ACLY by phosphorylation at Ser455. PMID 12107176
- AKT1 acts, with unknown effect, on ARFIP2 by phosphorylation at Ser260. PMID 15809304
- AKT1 acts, with unknown effect, on CARHSP1 by phosphorylation at Ser52. PMID 15910284
- AKT1 acts, with unknown effect, on CCDC88A by phosphorylation at Ser1417. PMID 16139227
- AKT1 acts, with unknown effect, on CCT2 by phosphorylation at Ser260. PMID 19332537
- AKT1 acts, with unknown effect, on DLC1 by phosphorylation at Ser766. PMID 16338927
- AKT1 acts, with unknown effect, on FANCA by phosphorylation at Ser1149. PMID 11855836
- AKT1 acts, with unknown effect, on HMOX1 by phosphorylation at Ser188. PMID 15581622
- AKT1 acts, with unknown effect, on HTT by phosphorylation at Ser419. PMID 12062094
- AKT1 acts, with unknown effect, on Histone H3 (protein family) by phosphorylation. PMID 12588998
- AKT1 acts, with unknown effect, on LTB4R2 by phosphorylation at Thr324. PMID 22044535
- AKT1 acts, with unknown effect, on MTOR by phosphorylation at Ser2448. PMID 10910062
- AKT1 acts, with unknown effect, on NIBAN1 by phosphorylation at Ser602. PMID 22510990
- AKT1 acts, with unknown effect, on PALLD by phosphorylation at Ser1118. PMID 20471940
- AKT1 acts, with unknown effect, on PFKFB2 by phosphorylation at Ser483, Ser466. PMID 12853467
- AKT1 acts, with unknown effect, on RANBP3 by phosphorylation at Ser126. PMID 18280241
- AKT1 acts, with unknown effect, on SH2B2 by phosphorylation at Ser598. PMID 16141217
- AKT1 acts, with unknown effect, on TBC1D4 by phosphorylation at Thr642. PMID 16880201
- AKT1 acts, with unknown effect, on YWHAZ by phosphorylation at Ser58. PMID 11956222
- AKT1 down-regulates FOXO (protein family) by relocalization. PMID 18423396
- AKT1 down-regulates FOXO1 by relocalization. PMID 18423396
- AKT1 increases the expression of FSTL1 by transcriptional regulation (indirect). PMID 18718903
- AKT1 increases the expression of JAG1 by transcriptional regulation (indirect). PMID 38402584
- AKT1 increases the expression of SLC2A1 by transcriptional regulation (indirect). PMID 8940145
- AKT1 represses the expression of CDKN1B by transcriptional regulation (indirect). PMID 18423396